Organism: Rhodobacterales
Source: RegPrecise 3
Regulator type: Transcription factor
Regulation mode: repressor (activator)
Genomes: Silicibacter TM1040 (26 genes); Sulfitobacter sp. EE-36 (35 genes); Roseovarius nubinhibens ISM (19 genes); Oceanicaulis alexandrii HTCC2633 (1 genes); Silicibacter pomeroyi DSS-3 (10 genes); Oceanicola batsensis HTCC2597 (29 genes); Rhodobacter sphaeroides 2.4.1 (27 genes); Jannaschia sp. CCS1 (32 genes); Loktanella vestfoldensis SKA53 (24 genes); Oceanicola granulosus HTCC2516 (2 genes); Roseobacter sp. MED193 (39 genes); Roseovarius sp. 217 (25 genes); Rhodobacterales bacterium HTCC2654 (11 genes); Paracoccus denitrificans PD1222 (12 genes)
Most common sites: TCCGACAAAAATACTAGGG, CTTGACAGATTTAATAAAT, TCCGACAAAAATGCTTGAA, CCTGATCAAAACAGTCCGA, GCTTATTCTTTTACTCGGA, TCTGACCAAATAAATCAGG

Regulated gene orthologs, most conserved first:
- hemP (Hemin uptake protein HemP): 12 of 14 genomes (TM1040_2198, EE36_10464, ISM_01000, SPO0789, OB2597_05425, RSP_6006, Jann_3275, SKA53_06267, MED193_19674, ROS217_23865, RB2654_08842, Pden_4141)
- fbpA (Ferric iron ABC transporter, iron-binding protein): 12 of 14 genomes (TM1040_0124, EE36_05613, ISM_05125, SPO3287, OB2597_04193, RSP_2913, Jann_0118, SKA53_05313, OG2516_03503, MED193_12793, ROS217_23057, RB2654_04329)
- hmuR (TonB-dependent hemin , ferrichrome receptor): 9 of 14 genomes (TM1040_0347, EE36_01535, ISM_04235, Jann_2132, SKA53_06417, MED193_17504, ROS217_17442, RB2654_15781, Pden_4201)
- irpA (Iron-regulated protein A precursor): 9 of 14 genomes (TM1040_2199, EE36_02713, ISM_04365, SPO0086, RSP_1548, Jann_1368, MED193_19664, ROS217_10107, RB2654_13154)
- iscR (Iron-sulfur cluster regulator IscR, Rrf2 family): 9 of 14 genomes (TM1040_1240, EE36_14302, SPO2025, OB2597_03589, RSP_0443, Jann_2366, SKA53_05183, MED193_04321, ROS217_20542)
- exbB (Ferric siderophore transport system, biopolymer transport protein ExbB): 8 of 14 genomes (TM1040_0349, EE36_12998, ISM_04260, OB2597_05435, RSP_0920, Jann_2130, SKA53_06407, MED193_22051)
- tonB (Ferric siderophore transport system, periplasmic binding protein TonB): 8 of 14 genomes (TM1040_0352, EE36_13013, ISM_04245, OB2597_05450, RSP_0922, Jann_2127, SKA53_06392, MED193_22036)
- COG3488 (Probable thiol oxidoreductase with 2 cytochrome c heme-binding sites): 8 of 14 genomes (TM1040_2202, EE36_02703, ISM_04360, SPO0088, RSP_1545, Jann_1369, MED193_19644, ROS217_10097)
- COG3489 (Predicted periplasmic lipoprotein): 8 of 14 genomes (TM1040_2203, EE36_02698, ISM_04355, SPO0089, RSP_1544, Jann_1370, MED193_19639, ROS217_10092)
- COG3490 (Uncharacterised conserved protein UCP028101): 8 of 14 genomes (TM1040_2204, EE36_02693, ISM_04350, SPO0090, RSP_1543, Jann_1371, MED193_19634, ROS217_10087)
- iscS (Cysteine desulfurase (EC 2.8.1.7)): 8 of 14 genomes (TM1040_1241, EE36_14307, OB2597_03584, RSP_0442, Jann_2365, SKA53_05178, MED193_04316, ROS217_20537)
- sufB (Iron-sulfur cluster assembly protein SufB): 8 of 14 genomes (TM1040_1242, EE36_14312, OB2597_03579, RSP_0440, Jann_2364, SKA53_05173, MED193_04311, ROS217_20532)
- sufC (Iron-sulfur cluster assembly ATPase protein SufC): 8 of 14 genomes (TM1040_1245, EE36_14327, OB2597_03564, RSP_0437, Jann_2359, SKA53_05168, MED193_04291, ROS217_20517)
- Mlr1156 (Mlr1156 protein): 7 of 14 genomes (TM1040_0348, EE36_12993, ISM_04265, OB2597_05430, Jann_2131, SKA53_06412, MED193_17509)
- exbD1 (Ferric siderophore transport system, periplasmic binding protein ExbD): 7 of 14 genomes (TM1040_0350, EE36_13003, ISM_04255, OB2597_05440, Jann_2129, SKA53_06402, MED193_22046)
- exbD2 (Ferric siderophore transport system, periplasmic binding protein ExbD): 7 of 14 genomes (TM1040_0351, EE36_13008, ISM_04250, OB2597_05445, Jann_2128, SKA53_06397, MED193_22041)
- sufD (Iron-sulfur cluster assembly protein SufD): 7 of 14 genomes (TM1040_1246, EE36_14332, OB2597_03559, Jann_2358, SKA53_05163, MED193_04286, ROS217_20512)
- RSP_0433 (hypothetical protein): 7 of 14 genomes (TM1040_1247, EE36_14337, OB2597_03554, Jann_2357, SKA53_05158, MED193_04281, ROS217_20507)
- sufS (Cysteine desulfurase (EC 2.8.1.7), SufS subfamily): 7 of 14 genomes (TM1040_1249, EE36_14347, OB2597_03544, Jann_2355, SKA53_05148, MED193_04271, ROS217_20497)
- fbpC (Ferric iron ABC transporter, ATP-binding protein): 7 of 14 genomes (EE36_16412, ISM_15910, OB2597_00425, Jann_1208, SKA53_06010, OG2516_02803, ROS217_20592)
- fbpB (Ferric iron ABC transporter, permease protein): 6 of 14 genomes (TM1040_0122, EE36_05618, SPO3288, Jann_0134, SKA53_02241, MED193_12813)
- bfd (Bacterioferritin-associated ferredoxin): 6 of 14 genomes (TM1040_2200, ISM_00995, OB2597_06820, RSP_1547, MED193_19654, RB2654_13144)
- fecB (ABC-type Fe3+-hydroxamate transport system, periplasmic component): 6 of 14 genomes (OB2597_09404, RSP_3416, Jann_2122, MED193_22076, RB2654_09494, Pden_3522)
- fecC (ABC-type Fe3+-siderophore transport system, permease component): 6 of 14 genomes (OB2597_09399, RSP_3415, Jann_2123, MED193_22071, RB2654_09499, Pden_3523)
- fecD (ABC-type Fe3+-siderophore transport system, permease component): 6 of 14 genomes (OB2597_09394, RSP_3414, Jann_2124, MED193_22066, RB2654_09504, Pden_3524)
- fecE (ABC Fe+3-siderophore transporter, ATPase subunit): 6 of 14 genomes (OB2597_09389, RSP_3413, Jann_2125, MED193_22061, RB2654_09509, Pden_3525)
- bfr (Bacterioferritin (cytochrome b1)): 5 of 14 genomes (TM1040_2201, ISM_00990, OB2597_06815, RSP_1546, MED193_19649)
- RSP_0439 (protein of unknown function DUF74): 5 of 14 genomes (TM1040_1243, OB2597_03574, RSP_0439, MED193_04301, ROS217_20527)
- fhuA (Ferric hydroxamate outer membrane receptor FhuA): 4 of 14 genomes (EE36_08023, RSP_4273, ROS217_22882, Pden_1139)
- fhuD (Ferric hydroxamate ABC transporter (TC 3.A.1.14.3), periplasmic substrate binding protein FhuD): 4 of 14 genomes (EE36_08028, RSP_4272, ROS217_22887, Pden_1140)
- fhuB (Ferric hydroxamate ABC transporter (TC 3.A.1.14.3), permease component FhuB): 4 of 14 genomes (EE36_08033, RSP_4271, ROS217_22892, Pden_1141)
- fhuC (Ferric hydroxamate ABC transporter (TC 3.A.1.14.3), ATP-binding protein FhuC): 4 of 14 genomes (EE36_08038, RSP_7397, ROS217_22897, Pden_1142)
- hmuX (hypothetical porin): 4 of 14 genomes (EE36_02708, SPO0087, MED193_19659, ROS217_10102)
- TM1040_2633 (hypothetical protein): 3 of 14 genomes (TM1040_2633, ISM_15945, MED193_15812)
- araX (Iron-regulated transcriptional regulator, AraC family): 3 of 14 genomes (EE36_08018, ROS217_22877, Pden_1138)
- Jann_2361 (ExoV domain protein): 3 of 14 genomes (EE36_14322, Jann_2361, MED193_04296)
- dps (DNA-binding ferritin-like protein (oxidative damage protectant)): 3 of 14 genomes (OA2633_03081, Jann_3276, SKA53_06272)
- RSP_3417 (Ferrichrome-iron receptor): 3 of 14 genomes (OB2597_09409, RSP_3417, Pden_3521)
- Jann_2362 (SAM-dependent methyltransferases): 2 of 14 genomes (TM1040_1244, Jann_2363)
- OB2597_05460 (TonB-dependent hemin, ferrichrome receptor): 2 of 14 genomes (ISM_00940, OB2597_05460)
- ISM_05670 (Outer membrane receptor proteins, mostly Fe transport): 2 of 14 genomes (ISM_05670, OB2597_08064)
- SKA53_15391 (hypothetical protein): 2 of 14 genomes (ISM_15940, SKA53_15391)
- mxcB (Siderophore-interacting protein): 2 of 14 genomes (OB2597_09384, MED193_22056)
- EE36_10454 (Ferrichrome-iron receptor): 1 of 14 genomes (EE36_10454)
- fhuA2 (Ferrichrome-iron receptor): 1 of 14 genomes (EE36_01780)
- mxcB2 (Siderophore-interacting protein): 1 of 14 genomes (EE36_01770)
- fecI (RNA polymerase sigma-70 factor, ECF subfamily): 1 of 14 genomes (RSP_4275)
- fecR (FecR protein): 1 of 14 genomes (RSP_4274)
- exbD (Biopolymer transport protein ExbD/TolR): 1 of 14 genomes (RSP_0921)
- MED193_19679 (hypothetical protein): 1 of 14 genomes (MED193_19679)

Regulog: IscR - Rhodobacterales
Biological process: Iron-sulfur cluster biogenesis; Iron homeostasis
Effector: Iron-sulfur cluster redox state; Iron ion, (Fe2+)
Regulator family: Rrf2
